MNXR167529: reaction in the MetaNetX namespace

Reaction: N-(acetyl)-sphing-4-enine + 1-(9Z)-octadecenoyl-2-octadecanoyl-sn-glycero-3-phosphocholine = 1-octadecanoyl-N-(acetyl)-sphing-4-enine + 1-(9Z-octadecenoyl)-sn-glycero-3-phosphocholine
Mass and charge balanced.
Compounds:
- N-(acetyl)-sphing-4-enine (MNXM1107513; chebi:46979), C20H39NO3, charge 0, SMILES CCCCCCCCCCCCC/C=C/[C@@H](O)[C@H](CO)NC(C)=O
- 1-(9Z)-octadecenoyl-2-octadecanoyl-sn-glycero-3-phosphocholine (MNXM69662; chebi:76073), C44H86NO8P, charge 0, SMILES CCCCCCCC/C=C\CCCCCCCC(=O)OC[C@H](COP(=O)([O-])OCC[N+](C)(C)C)OC(=O)CCCCCCCCCCCCCCCCC
- 1-octadecanoyl-N-(acetyl)-sphing-4-enine (MNXM146051; chebi:76074), C38H73NO4, charge 0, SMILES CCCCCCCCCCCCC/C=C/[C@@H](O)[C@H](COC(=O)CCCCCCCCCCCCCCCCC)NC(C)=O
- 1-(9Z-octadecenoyl)-sn-glycero-3-phosphocholine (MNXM728252; chebi:28610), C26H52NO7P, charge 0, SMILES CCCCCCCC/C=C\CCCCCCCC(=O)OC[C@@H](O)COP(=O)([O-])OCC[N+](C)(C)C

The same reaction in each source database:
- Rhea 38803: 1-(9Z)-octadecenoyl-2-octadecanoyl-sn-glycero-3-phosphocholine + N-(acetyl)-sphing-4-enine = 1-octadecanoyl-N-(acetyl)-sphing-4-enine + 1-(9Z-octadecenoyl)-sn-glycero-3-phosphocholine
